Candidate Homo sapiens genes, from OCR of the figure and alias matching: BHMT, PTAFR, NRP1, EGF, CYP11A1, RUNX2, STAR

Caption: A schematic of C/EBP α/β functions in GCs. LH induces ovulation and luteinization by activating the cAMP/PKA pathway leading to expression of the EGF-like factors, AREG, epiregulin, and betacellulin. These factors then bind the EGFR to activate the RAS/ERK½ signaling cascade (, ). The results presented herein show that C/EBPα and -β are essential for LH induction of ovulation and luteinzation because they mediate specific events downstream of LH, PKA, and ERK½ (, , , ). By generating the Cebpa/bgc−/− double-mutant mice, analyzing gene profiling datasets and verifying target genes by in vitro approaches, we have identified specific genes that are potential targets (direct or indirect) of C/EBPα/β. These genes are involved in the formation and maintenance of CL, steroidogensis, and the vascularization of ruptured follicles.
Paper: CCAAT/Enhancer-Binding Proteins (C/EBP)-α and -β Are Essential for Ovulation, Luteinization, and the Expression of Key Target Genes. Heng-Yu Fan, et al. Mol Endocrinol. 2011 Feb;25(2):253-268. PMC3386543, F7
Pathway figure: Schematic of C/EBP A/B functions in GCs
